Reaction: 2 H(+) (MNXM1) + ADP (MNXM40333) + L-glutamate (MNXM741173) + Glutaminyl-tRNA (MNXM741204) + phosphate (MNXM9) = L-glutamine (MNXM37) + ATP (MNXM3) + L-Glutamyl-tRNA(Gln) (MNXM731036) + H2O (WATER)
Mass and charge balanced.
Compounds:
- H(+) (MNXM1; mnx:PROTON), H, charge 1, SMILES [H+]
- ADP (MNXM40333; chebi:456216), C10H12N5O10P2, charge -3, SMILES NC1=NC=NC2=C1N=CN2[C@@H]1O[C@H](COP(=O)([O-])OP(=O)([O-])[O-])[C@@H](O)[C@H]1O
- L-glutamate (MNXM741173; chebi:29985), C5H8NO4, charge -1, SMILES [NH3+][C@@H](CCC(=O)[O-])C(=O)[O-]
- Glutaminyl-tRNA (MNXM741204; keggC:C02282), C25H37N7O18P2*2, charge 0, SMILES [*][C@@H]1O[C@H](CO)[C@@H](OP(=O)(O)OC[C@H]2O[C@@H]([*])[C@H](O)[C@@H]2OP(=O)(O)OC[C@H]2O[C@@H](N3C=NC4=C3N=CN=C4N)[C@H](OC(=O)[C@@H](N)CCC(N)=O)[C@@H]2O)[C@H]1O
- phosphate (MNXM9; chebi:43474), HO4P, charge -2, SMILES [H]OP(=O)([O-])[O-]
- L-glutamine (MNXM37; chebi:58359), C5H10N2O3, charge 0, SMILES NC(=O)CC[C@H]([NH3+])C(=O)[O-]
- ATP (MNXM3; chebi:30616), C10H12N5O13P3, charge -4, SMILES NC1=NC=NC2=C1N=CN2[C@@H]1O[C@H](COP(=O)([O-])OP(=O)([O-])OP(=O)([O-])[O-])[C@@H](O)[C@H]1O
- L-Glutamyl-tRNA(Gln) (MNXM731036; keggC:C06112), C25H36N6O19P2*2, charge 0, SMILES [*][C@@H]1O[C@H](CO)[C@@H](OP(=O)(O)OC[C@H]2O[C@@H]([*])[C@H](O)[C@@H]2OP(=O)(O)OC[C@H]2O[C@@H](N3C=NC4=C3N=CN=C4N)[C@H](OC(=O)[C@@H](N)CCC(=O)O)[C@@H]2O)[C@H]1O
- H2O (WATER; mnx:WATER), H2O, charge 0, SMILES [H]O[H]

The same reaction in each source database:
- KEGG: Glutaminyl-tRNA + L-Glutamate + Orthophosphate + ADP <=> L-Glutamyl-tRNA(Gln) + L-Glutamine + ATP + H2O

Names: Glu-tRNA(Gln):L-glutamine amido-ligase (ADP-forming); glutaminyl-tRNA synthase (glutamine-hydrolyzing)
EC numbers: 6.3.5.7 (glutaminyl-tRNA synthase (glutamine-hydrolyzing))
Source identifiers: KEGG R03905
MetaNetX MNXR145056
